Family 8.A.259 (TC 8.A.259)

Transporter Classification Database family. Class 8: Accessory Factors Involved in Transport; subclass 8.A: Auxiliary transport proteins. 2 transport systems.

8.A.259.1.1  
  Protein: HSP12 (P22943) - 12 kDa heat shock protein - Saccharomyces cerevisiae (strain ATCC 204508 / S288c) (Baker's yeast)

8.A.259.1.2  
  Protein: KAL1571356.1